EC 1.14.13.5: imidazoleacetate 4-monooxygenase (BRENDA)
Reaction: 4-Imidazoleacetate + NADH + H+ + O2 = 5-hydroxy-4-imidazoleacetate + NAD+ + H2O
Class: Oxidoreductases > Acting on paired donors, with incorporation or reduction of molecular oxygen > With NADH or NADPH as one donor, and incorporation of one atom of oxygen into the other donor
Synonyms: EC 1.14.1.5, imidazoleacetate hydroxylase, imidazoleacetic hydroxylase, imidazoleacetic monooxygenase
BRENDA pathways: histidine metabolism
KEGG pathways: Histidine metabolism

Watanabe, T.; Kambe, H.; Imamura, I.; Taguchi, Y.; Tamura, T.; Wada, H. Method for enzymatic determination of imidazole acetic acid (1983), Anal. Biochem., 130, 321-327.
Organisms: Pseudomonas sp.
Natural substrates and products: 4-imidazoleacetate + NADH + O2 -> 5-hydroxy-4-imidazoleacetate + NAD+ + H2O
Substrates and products: 4-imidazoleacetate + NAD(P)H + O2 + H+ -> 5-hydroxy-4-imidazoleacetate + NAD(P)+ + H2O (highly specific for 4-imidazoleacetate); 5-hydroxyindoleacetate + NAD(P)H + O2 + H+ -> ? + NAD(P)+ + H2O (9.4% relative activity to 4-imidazoleacetate); imidazolepropionate + NAD(P)H + O2 + H+ -> 5-hydroxyimidazolepropionate + NAD(P)+ + H2O (9.5% relative activity to 4-imidazoleacetate); imidazolepyruvate + O2 + NAD(P)H + H+ -> 5-hydroxyimidazolepyruvate + NAD(P)+ + H2O (2.8% relative activity to 4-imidazoleacetate); indoleacetate + NAD(P)H + O2 + H+ -> 5-hydroxyindoleacetate + NAD(P)+ + H2O (7.3% relative activity to 4-imidazoleacetate); N-methylimidazoleacetate + NAD(P)H + O2 + H+ -> 5-hydroxy-N-methylimidazoleacetate + NAD(P)+ + H2O (7.6% relative activity to 4-imidazoleacetate)
Cofactors: NADH
Inhibitors (-): 5-hydroxyindoleacetate (11% inhibition at 4.5 mM); dihydroxymandelate (53% inhibition at 4.5 mM); Dihydroxyphenylacetate (66% inhibition at 4.5 mM); homogentisate (50% inhibition at 4.5 mM); homovanillic acid (5% inhibition at 4.5 mM); Imidazolepyruvate (56% inhibition at 4.5 mM); indoleacetate (22% inhibition at 4.5 mM); m-hydroxyphenylacetate (79% inhibition at 4.5 mM); N-methylimidazoleacetate (11% inhibition at 4.5 mM); p-hydroxybenzoate (38% inhibition at 4.5 mM); p-hydroxyphenylacetate (47% inhibition at 4.5 mM); phenylacetate (25% inhibition at 4.5 mM); vanillyl mandelic acid (9% inhibition at 4.5 mM)
KM: 0.48 mM for imidazoleacetate; 23 mM for 5-hydroxyindoleacetate; 44 mM for N-methylimidazoleacetate; 64 mM for indoleacetate
Storage: -20°C, stable for at least 6 months
Purification: partial, using ammonium sulfate precipitation and column chromatography on DEAE-Sephadex A-50

Flashner, M.S.; Massey, V. Flavoprotein oxygenases (1974), Mol. Mech. Oxygen Activ. (Hayaishi, O., ed.) Academic Press, New York, , 245-283.
Organisms: Pseudomonas sp.
Natural substrates and products: 4-imidazoleacetate + NADH + O2 -> 5-hydroxy-4-imidazoleacetate + NAD+ + H2O (the enzyme is part of the histidine catabolic pathway in which imidazaloneacetate is converted to aspartic acid by way of formiminoaspartic acid)
Substrates and products: 4-imidazoleacetate + NAD(P)H + O2 + H+ -> 5-hydroxy-4-imidazoleacetate + NAD(P)+ + H2O
Cofactors: FAD (1 mol per mol enzyme); FAD (FAD is the only prosthetic group); NADH; NADPH (less efficient than NADH)
Inhibitors (-): p-chloromercuribenzoate
Molecular weight: 87000-90000 Da (sedimentation equilibrium, gel filtration)

Nozaki, M. Imidazolacetate monooxygenase (Pseudomonas) (1971), Methods Enzymol., 17B, 773-777.
Organisms: Pseudomonas sp.
Natural substrates and products: 4-imidazoleacetate + NADH + O2 -> 5-hydroxy-4-imidazoleacetate + NAD+ + H2O
Substrates and products: 4-imidazoleacetate + NAD(P)H + O2 + H+ -> 5-hydroxy-4-imidazoleacetate + NAD(P)+ + H2O; imidazolelactate + NADH + O2 + H+ -> 5-hydroxyimidazolelactate + NAD+ + H2O (4% relative activity to 4-imidazoleacetate); imidazolepropionate + NAD(P)H + O2 + H+ -> 5-hydroxyimidazolepropionate + NAD(P)+ + H2O (10% relative activity to 4-imidazoleacetate); sodium diethyldithiocarbamate + NADH + O2 -> ? + NAD+ + H2O (product: reaction product not identified)
Cofactors: FAD (1 mol per mol enzyme); NADH; NADPH (beta-NADPH is approximately 13% as active as beta-NADH); NADPH (less efficient than NADH)
Inhibitors (-): mercury compounds; p-chloromercuribenzoate; silver compounds
KM: 0.002 mM for NADH; 0.002-0.01 mM for NADH; 0.02 mM for O2; 0.3 mM for imidazoleacetate
Specific activity: 25 µmol/min/mg
Molecular weight: 87000-90000 Da (sedimentation equilibrium, gel filtration)
pH optimum: 9
Thermal stability: 30 °C (50% loss of activity, 0.1 M potassium phosphate, pH 7.2, 5 min)
Storage: -20°C, potassium phosphate buffer, pH 7.2, no loss of activity for at least 1 month
Purification: using protamine sulfate treatment, ammonium sulfate fractionation, chromatography on TEAE-cellulose column, calcium phosphate gel treatment and chromatography on DEAE-Sephadex column

Maki, Y.; Yamamoto, S.; Nozaki, M.; Hayaishi, O. Studies on monooxygenases. II. Crystallization and some properties of imidazole acetate monooxygenase (1969), J. Biol. Chem., 244, 2942-2950.
Organisms: Pseudomonas sp.
Natural substrates and products: 4-imidazoleacetate + NADH + O2 -> 5-hydroxy-4-imidazoleacetate + NAD+ + H2O
Substrates and products: 4-imidazoleacetate + NAD(P)H + O2 + H+ -> 5-hydroxy-4-imidazoleacetate + NAD(P)+ + H2O (electrons can be trasferred from NADH to 2,6-dichloroindophenol in the presence of the enzyme); imidazolelactate + NADH + O2 + H+ -> 5-hydroxyimidazolelactate + NAD+ + H2O; imidazolepropionate + NAD(P)H + O2 + H+ -> 5-hydroxyimidazolepropionate + NAD(P)+ + H2O; sodium diethyldithiocarbamate + NADH + O2 -> ? + NAD+ + H2O (product: reaction product not identified)
Cofactors: FAD (1 mol per mol enzyme); FAD (cannot be replaced by FMN or riboflavin); NADH; NADPH (beta-NADPH is approximately 13% as active as beta-NADH); NADPH (alpha-NADH cannot replace beta-NADH at 0.2 mM)
Inhibitors (-): indoleacetate (30% inhibition at 10 mM); mercury compounds; nicotinate (65% inhibition at 20 mM); p-chloromercuribenzoate; phenylacetate (79% inhibition at 20 mM); silver compounds
KM: 0.002-0.01 mM for NADH; 0.01 mM for NADH (spectrophotometric method); 0.01 mM for Sodium diethyldithiocarbamate (polarographic method); 0.015 mM for NADH (substrate: sodium diethyldithiocarbamate, polarographic method); 0.02 mM for O2 (substrate: imidazoleacetate or sodium diethyldithiocarbamate, polarographic method); 0.03 mM for NADH (polarographic method); 0.3 mM for imidazoleacetate (spectrophotometric method); 0.5 mM for imidazoleacetate (polarographic method)
kcat: 37.7 s-1 for imidazoleacetate
Specific activity: 25 µmol/min/mg
Molecular weight: 87000-90000 Da (sedimentation equilibrium, gel filtration)
pH optimum: 9
Thermal stability: 20 °C (2% loss of activity, 0.1 M potassium phosphate, pH 7.2, 5 min); 30 °C (50% loss of activity, 0.1 M potassium phosphate, pH 7.2, 5 min); 40 °C (95% loss of activity, 0.1 M potassium phosphate, pH 7.2, 5 min)
Storage: -20°C, potassium phosphate buffer, pH 7.2, no loss of activity for at least 1 month; 4°C, 5-100 mM potassium phosphate buffer, pH 7.2, almost full activity retained for several days
Purification: using protamine sulfate treatment, ammonium sulfate fractionation, chromatography on TEAE-cellulose column, calcium phosphate gel treatment and chromatography on DEAE-Sephadex column

Okamoto, H.; Nozaki, M.; Hayaishi, O. A role of sulfhydryl groups in imidazoleacetate monooxygenase (1968), Biochem. Biophys. Res. Commun., 32, 30-36.
Organisms: Pseudomonas sp.
Natural substrates and products: 4-imidazoleacetate + NADH + O2 -> 5-hydroxy-4-imidazoleacetate + NAD+ + H2O
Substrates and products: 4-imidazoleacetate + NAD(P)H + O2 + H+ -> 5-hydroxy-4-imidazoleacetate + NAD(P)+ + H2O
Cofactors: FAD (1 mol per mol enzyme); the enzyme contains 2 mol of titratable suflhydryl groups, one of which is essential, possibly as a substrate-binding site, for the oxygenation of imidazoleacetate; NADH
Inhibitors (-): ethyl-mercuric chloride; mercury compounds (maximum inactivation at a ratio about 2 mol of AgNO3 per mol of enzyme); methyl-mercuric chloride; p-chloromercuribenzoate (maximum inactivation at a ratio about 2 mol of p-chloromercuribenzoate per mol of enzyme); phenyl-mercuric acetate; silver compounds; Sodium mersalyl
Molecular weight: 87000-90000 Da (sedimentation equilibrium, gel filtration)

Maki, Y.; Yamamoto, S.; Nozaki, M.; Hayaishi, O. Crystallization of imidazolacetate monooxygenase and its characterization as flavoprotein (1966), Biochem. Biophys. Res. Commun., 25, 609-614.
Organisms: Pseudomonas sp.
Natural substrates and products: 4-imidazoleacetate + NADH + O2 -> 5-hydroxy-4-imidazoleacetate + NAD+ + H2O (the enzyme is part of the histidine catabolic pathway in which imidazaloneacetate is converted to aspartic acid by way of formiminoaspartic acid)
Cofactors: FAD (1 mol per mol enzyme); FAD (cannot be replaced by FMN or riboflavin); NADH
Specific activity: 25 µmol/min/mg
Molecular weight: 87000-90000 Da (sedimentation equilibrium, gel filtration)
Purification: using protamine sulfate treatment, ammonium sulfate fractionation, chromatography on TEAE-cellulose column, calcium phosphate gel treatment and chromatography on DEAE-Sephadex column